SynGO synapse annotation of Grm2
Organism: Mus musculus
Type: Gene Ontology causal activity model
Rationale: Figure 6c,d: "Immunogold labeling for anti-mGluR2 immunoreactivity in the frontal cortex of 5-HT2AR+/+ and 5-HT2AR-/- mice (n = 4 mice per genotype and 25 to 35 synapses per mouse). Representative photomicrographs showing excitatory synapses in mouse frontal cortex (C). Quantification of relative distribution of gold particles within postsynaptic spines" "Overall, ~90% of labeled synapses showed gold particles associated within the postsynaptic element, although a small population of synapses contained gold particles limited to its presynaptic compartment" Based on the known transmembrane topology of the protein, the "integral component of ... membrane" term was chosen.. Experimental description: "Fig. 6 Localization of mGluR2 is dysregulated in the frontal cortex of 5-HT2AR-/- mice." "For immunolabeling, sections were incubated overnight in primary anti-mGluR2 antibody (Abcam, mouse monoclonal antibody catalog no. 15672; 10 μg/ml)" "The specificity of the primary antibody against mGluR2 was previously confirmed in experiments with knockout mice (45)." PMID:23129762
Gene products: Grm2

Annotated activities:
1. activity of Grm2 [cell-based assay, electron microscopy, immunodetection assay: PMID 33082287]
   occurs in: postsynaptic membrane [PMID 33082287]